Pathway figure: Ingenuity Pathway Analysis cancer network from RNA-Seq breast cancer samples
Paper: RNA-Seq based genome-wide analysis reveals loss of inter-chromosomal regulation in breast cancer. Jesús Espinal-Enríquez, et al. Sci Rep. 2017;7:1760. PMC5431987, F5
Text mining of the figure suggests these Homo sapiens genes: FMOD, NRG1, EGFR, PRNP, HCAR2, CASP3, UGP2, BCL6, ZEB2, NEDD9

Caption: Ingenuity Pathway Analysis cancer network from RNA-Seq breast cancer samples. The molecules color represents the expression levels: green/red stands for under/overexpressed in cancer samples respectively. Blue/orange color indicates a predicted inhibition/activation of the molecule respectively. Blue and orange lines are depicted with the same color code. Molecules color intensity is presented in log2 FC scale. Notice that molecules in the extracellular space are underexpressed, whereas the inner components, in particular those that belong to the nucleus are overexpressed.
